Amoxapine
Bos taurus, Comparative Toxicogenomics Database, MeSH D000657

Effects on cell and tissue processes:
- Amoxapine results in decreased electron transport chain, in Heart, Mitochondria (PMID 3281327)
